MNXR118216: spinosyn 4'-O-methyltransferase

Reaction: S-adenosyl-L-homocysteine (MNXM1102167) + H(+) (MNXM1) + 2',3',4'-O-methyl-rhamnosyl tetracyclic spinosyn pseudoaglycone (MNXM97377) = S-adenosyl-L-methionine (MNXM1363767) + 2',3'-O-methyl-rhamnosyl tetracyclic spinosyn pseudoaglycone (MNXM97378)
Mass and charge balanced.
Compounds:
- S-adenosyl-L-homocysteine (MNXM1102167; chebi:57856), C14H20N6O5S, charge 0, SMILES NC1=NC=NC2=C1N=CN2[C@@H]1O[C@H](CSCC[C@H]([NH3+])C(=O)[O-])[C@@H](O)[C@H]1O
- H(+) (MNXM1; mnx:PROTON), H, charge 1, SMILES [H+]
- 2',3',4'-O-methyl-rhamnosyl tetracyclic spinosyn pseudoaglycone (MNXM97377; metacycM:CPD-14634), C33H50O9, charge 0, SMILES CC[C@H]1CCC[C@H](O)[C@@H](C)C(=O)C2=C[C@@H]3[C@@H](C=C[C@@H]4C[C@@H](O[C@@H]5O[C@@H](C)[C@H](OC)[C@@H](OC)[C@H]5OC)C[C@@H]34)[C@@H]2CC(=O)O1
- S-adenosyl-L-methionine (MNXM1363767; chebi:59789), C15H23N6O5S, charge 1, SMILES C[S+](CC[C@H]([NH3+])C(=O)[O-])C[C@H]1O[C@@H](N2C=NC3=C2N=CN=C3N)[C@H](O)[C@@H]1O
- 2',3'-O-methyl-rhamnosyl tetracyclic spinosyn pseudoaglycone (MNXM97378; metacycM:CPD-14633), C32H48O9, charge 0, SMILES CC[C@H]1CCC[C@H](O)[C@@H](C)C(=O)C2=C[C@@H]3[C@@H](C=C[C@@H]4C[C@@H](O[C@@H]5O[C@@H](C)[C@H](O)[C@@H](OC)[C@H]5OC)C[C@@H]34)[C@@H]2CC(=O)O1
EC numbers: 2.1.1

The same reaction in each source database:
- MetaCyc RXN-13633 (spinosyn 4'-O-methyltransferase): S-adenosyl-L-methionine + 2',3'-O-methyl-rhamnosyl tetracyclic spinosyn pseudoaglycone => 2',3',4'-O-methyl-rhamnosyl tetracyclic spinosyn pseudoaglycone + S-adenosyl-L-homocysteine + H+
- ModelSEED rxn40570 (spinosyn 4'-O-methyltransferase): S-Adenosyl-L-methionine + (2R,3aS,5aR,5bS,9S,13S,14R,16aS,16bR)-9-ethyl-13-hydroxy-2-{[(3R,4R,5S,6S)-5-hydroxy-3,4-dimethoxy-6-methyloxan-2-yl]oxy}-14-methyl-1H,2H,3H,3aH,5aH,5bH,6H,7H,9H,10H,11H,12H,13H,14H,15H,16aH,16bH-as-indaceno[3,2-d]oxacyclododecane-7,15-dione = S-Adenosyl-homocysteine + H+ + (2R,3aS,5aR,5bS,9S,13S,14R,16aS,16bR)-9-ethyl-13-hydroxy-14-methyl-2-{[(3R,4R,5S,6S)-3,4,5-trimethoxy-6-methyloxan-2-yl]oxy}-1H,2H,3H,3aH,5aH,5bH,6H,7H,9H,10H,11H,12H,13H,14H,15H,16aH,16bH-as-indaceno[3,2-d]oxacyclododecane-7,15-dione
